# TEF
Organism: Homo sapiens
Identifier: Q10587
Protein name: Thyrotroph embryonic factor

Regulation collected from pathway and interaction resources:
- GATA2 (Endothelial transcription factor GATA-2) induces transcription of TEF [ORegAnno, DoRothEA confidence D; PMID 22951020]

Intercellular roles and location: intracellular